One subsystem of iCHOv1, a genome-scale metabolic model of Cricetulus griseus: 6 reactions and 2 genes.

- H2O + Thiamine diphosphate -> H+ + Phosphate + Thiamin monophosphate in the mitochondria. Thiamin pyrophosphatase, mitochondrial (EC 3.6.1.-, 3.6.1.15), no gene assigned. Rhea 27998, 28000; KEGG R00615; MetaNetX MNXR104756.
- H2O + Thiamine diphosphate -> H+ + Phosphate + Thiamin monophosphate in the cytosol. Thiamin pyrophosphatase (EC 3.6.1.-, 3.6.1.15), no gene assigned. Rhea 27998, 28000; KEGG R00615; MetaNetX MNXR104756.
- H2O + Thiamin monophosphate -> Phosphate + Thiamin in the cytosol. Thiamin phosphatase (EC 3.1.3.2), no gene assigned. MetaNetX MNXR138861.
- ATP + Thiamin -> AMP + H+ + Thiamine diphosphate in the cytosol. Thiamine diphosphokinase (EC 2.7.6.2), encoded by Tpk1. MetaNetX MNXR138867.
- ATP + Thiamine diphosphate -> ADP + Thiamin triphosphate in the cytosol. Thiamine diphosphate kinase (EC 2.7.6.2, 2.7.4.15), no gene assigned. Rhea 11243, 11240; KEGG R00616; MetaNetX MNXR104888.
- H2O + Thiamin triphosphate -> H+ + Phosphate + Thiamine diphosphate in the cytosol. Thiamine-triphosphatase (EC 3.6.1.28), encoded by Thtpa. Rhea 11745, 11747; KEGG R00618; MetaNetX MNXR104825.

Subsystem: THIAMINE METABOLISM